A KEGG ortholog group

[Diseases]
- Fragile X syndrome (H00465)
- Premature ovarian failure (H00627)
- Fragile X tremor/ataxia syndrome (H01731)
- Congenital myopathy (H01810)

[Functional classification]
- KEGG Orthology (KO) > Brite Hierarchies > Protein families: genetic information processing > Messenger RNA biogenesis
- Messenger RNA biogenesis > Eukaryotic type > mRNA surveillance and transport factors > Transport factors > eIF4F and regulatory proteins
- Messenger RNA biogenesis > Eukaryotic type > mRNA surveillance and transport factors > Factors involved in mRNA localization > Other mRNA localization factors
- Messenger RNA biogenesis > Eukaryotic type > mRNA surveillance and transport factors > mRNA cycle factors > Stress granule specific factors

Name of this ortholog: fragile X mental retardation protein
KEGG ortholog K15516
Symbol: FMR

[Genes in model organisms]
- Homo sapiens (human): FMR1, FXR1, FXR2
- Mus musculus (house mouse): Fmr1, Fxr1, Fxr2
- Drosophila melanogaster (fruit fly): Fmr1
- Rattus norvegicus (rat): Fxr1-ps1, Fmr1, Fxr2, Fxr1
- Danio rerio (zebrafish): fmr1, fxr1, fxr2

[References]
- Napoli I et al. The fragile X syndrome protein represses activity-dependent translation through CYFIP1, a new 4E-BP. Cell 134:1042-54 (2008) doi:10.1016/j.cell.2008.07.031
- Wan L et al. Characterization of dFMR1, a Drosophila melanogaster homolog of the fragile X mental retardation protein. Mol Cell Biol 20:8536-47 (2000) doi:10.1128/MCB.20.22.8536-8547.2000
